TMEM127 (Homo sapiens): relations recorded in Comparative Toxicogenomics Database
Pathway Commons computed the links between genes from records about chemicals. Many just mean that two genes share a chemical or a treatment in the cited papers.

TMEM127 is affected by CGP 52608 [PMID 28238834]; all-trans-retinoic acid [PMID 33167477]; benzene [PMID 19162166]; benzo[a]pyrene [PMID 27901495]; carbamazepine [PMID 25979313]; cisplatin [PMID 27392435]; doxorubicin [PMID 29803840]; sulindac [PMID 11906190]; urethane [PMID 28818685]; valproic acid [PMID 23179753].
TMEM127 is in a complex with RORA.